MNXR205966: reaction in the MetaNetX namespace

Reaction: sn-glycerol 3-phosphocholine (MNXM1369256) + R total (MNXM1563866) + R total 2 position (MNXM1563867) = Phosphatidylcholine (MNXM1564056) + 2 H2O (WATER)
Not balanced or not checked.
Compounds:
- sn-glycerol 3-phosphocholine (MNXM1369256; chebi:16870), C8H20NO6P, charge 0, SMILES C[N+](C)(C)CCOP(=O)([O-])OC[C@H](O)CO
- R total (MNXM1563866; vmhM:Rtotal), CO2*, charge -1, SMILES [*]C(=O)[O-]
- R total 2 position (MNXM1563867; vmhM:Rtotal2), CO2*, charge -1, SMILES [*]C(=O)[O-]
- Phosphatidylcholine (MNXM1564056; vmhM:pchol_hs), C10H18NO8P*2, charge 0, SMILES [*]C(=O)OCC(COP(=O)([O-])OCC[N+](C)(C)C)OC([*])=O
- H2O (WATER; mnx:WATER), H2O, charge 0, SMILES [H]O[H]

The same reaction in each source database:
- VMH LPCAH: 2 Water + Phosphatidylcholine => 2 h + R total + R total 2 position + sn-Glycero-3-phosphocholine
